Xanthine dehydrogenase/oxidase (gene XDH, UniProt P47989, HMDBP00181, locus 2p23.1); also called XD, XO, Xanthine dehydrogenase, Xanthine oxidase, Xanthine oxidoreductase

Organism: Homo sapiens
EC: 1.17.1.4, 1.17.3.2
Location: Cytoplasm; Peroxisome; Secreted
General function: Involved in oxidoreductase activity
Specific function: Key enzyme in purine degradation. Catalyzes the oxidation of hypoxanthine to xanthine. Catalyzes the oxidation of xanthine to uric acid. Contributes to the generation of reactive oxygen species. Has also low oxidase activity towards aldehydes (in vitro).
Domains: Ald_Xan_dh_C (PF01315), Ald_Xan_dh_C2 (PF02738), CO_deh_flav_C (PF03450), FAD_binding_5 (PF00941), Fer2 (PF00111), Fer2_2 (PF01799)

Reactions:
reaction R02107 (experimental data)
reaction R01768 (experimental data)
reaction R01769 (experimental data)
reaction R02103 (experimental data)
reaction R07942 (experimental data)
reaction R07977 (experimental data)
reaction R07978 (experimental data)
reaction R07979 (experimental data)
reaction R08235 (experimental data)

Pathways:
Adenine phosphoribosyltransferase deficiency (APRT) (SMP00535); Adenosine Deaminase Deficiency (SMP00144); Adenylosuccinate Lyase Deficiency (SMP00167); AICA-Ribosiduria (SMP00168); Azathioprine Action Pathway (SMP00427); Caffeine Metabolism (SMP00028); Caffeine metabolism (map00232); Doxorubicin Metabolism Pathway (SMP00650); Drug metabolism - other enzymes (map00983); Gout or Kelley-Seegmiller Syndrome (SMP00365); Lesch-Nyhan Syndrome (LNS) (SMP00364); Mercaptopurine Action Pathway (SMP00428); Mercaptopurine Metabolism Pathway (SMP00609); Mitochondrial DNA depletion syndrome (SMP00536); Molybdenum Cofactor Deficiency (SMP00203); Myoadenylate deaminase deficiency (SMP00537); Peroxisome (map04146); Purine metabolism (map00230); Purine metabolism (map00230); Purine Nucleoside Phosphorylase Deficiency (SMP00210); Thioguanine Action Pathway (SMP00430); Xanthine Dehydrogenase Deficiency (Xanthinuria) (SMP00220); Xanthinuria type I (SMP00512); Xanthinuria type II (SMP00513)

Associated metabolites:
Paraxanthine; 7-Methylxanthine; 1-Methyluric acid; 1,7-Dimethyluric acid; 7-Methyluric acid; 1-Methylxanthine; Hypoxanthine; Xanthine; Uric acid; FAD; NAD; NADH; Adenine (PMID 18039602); Menadione (PMID 9367530); Fe2+; Molybdenum; Oxygen; Water; Hydrogen peroxide; Spermine (PMID 1663062); 3,7-Dimethyluric acid; Theobromine; 5-Hydroxypyrazinamide (PMID 3663245); Nitrofurazone (PMID 952514, 6585203); Pyrazinamide (PMID 8216357); Allopurinol (PMID 11752352, 19584965, 19654053, 19436671, 20029618, 12184468, 5415686, 18409526, 19376361, 20046204, 16507884, 8216357); Cisplatin (PMID 15986578, 16158393, 19818462); L-Carnitine (PMID 8255367); Daunorubicin (PMID 9367530, 9212777); Deferoxamine (PMID 2252579); Trifluoperazine (PMID 8483075, 8304479); Chlorphenesin (PMID 2778); Carboplatin (PMID 12420797, 15225673, 11520631, 14555405); Azathioprine (PMID 15354273); Mercaptopurine (PMID 15354273); 8-Hydroxycarvedilol (PMID 7909721); Procarbazine; Bismuth Subsalicylate (PMID 918354); Inosine (PMID 14348191); Hydrogen Ion; 6-Thiourate

Gene Ontology:
Biological process: purine nucleotide catabolic process; positive regulation of reactive oxygen species metabolic process; activation of cysteine-type endopeptidase activity involved in apoptotic process; lactation; negative regulation of protein kinase B signaling cascade; negative regulation of protein phosphorylation; negative regulation of gene expression; negative regulation of endothelial cell proliferation; negative regulation of endothelial cell differentiation; negative regulation of vascular endothelial growth factor signaling pathway; negative regulation of vasculogenesis; positive regulation of p38MAPK cascade; xanthine catabolic process
Cellular component: cytosol; peroxisome; extracellular region
Function: ion binding; cation binding; metal ion binding; binding; catalytic activity; transition metal ion binding; nucleoside binding; purine nucleoside binding; adenyl nucleotide binding; oxidoreductase activity; fad or fadh2 binding; oxidoreductase activity, acting on ch or ch2 groups; electron carrier activity; metal cluster binding; iron-sulfur cluster binding; iron ion binding; molybdenum ion binding; oxidoreductase activity, acting on ch or ch2 groups, oxygen as acceptor; xanthine oxidase activity; oxidoreductase activity, acting on ch or ch2 groups, nad or nadp as acceptor; xanthine dehydrogenase activity
Molecular function: electron carrier activity; flavin adenine dinucleotide binding; iron ion binding; 2 iron, 2 sulfur cluster binding; molybdopterin cofactor binding; UDP-N-acetylmuramate dehydrogenase activity; xanthine dehydrogenase activity; xanthine oxidase activity
Process: metabolic process; oxidation reduction

References:
PMID 17081983, PMID 16959974, PMID 8224915, PMID 8135849, PMID 7575623, PMID 8670112, PMID 9153281, PMID 10844591, PMID 18780401, PMID 17301077, PMID 11379872, PMID 14551354